Aldoa (MGI:MGI:87994)
Organism: Mus musculus
Type: Gene Ontology causal activity model

Annotated activities:
- Aldoa has fructose-bisphosphate aldolase activity; occurs in skeletal muscle tissue [direct assay: PMID 11785984]
- Aldoa has fructose-bisphosphate aldolase activity; occurs in liver [genetic interaction: PMID 25637246]
- Aldoa acts causally upstream of or within glycolytic process [curator inference: PMID 11785984]
Other statements:
- Aldoa (located in cytoplasm (part of erythrocyte)) [direct assay: PMID 18698006]
- Aldoa (located in plasma membrane (part of erythrocyte)) [direct assay: PMID 18698006]
- Aldoa (located in sperm fibrous sheath (part of sperm)) [direct assay: PMID 16687649]